AR-CEBPA complex
Homo sapiens, CORUM

The androgen receptor (AR) can be efficiently coprecipitated with CEBPA (C/EBP alpha) in a ligand-dependent manner. CEBPA is recruited onto AR-target promoters with AR and is able to inhibit the expression of endogenous prostate-specific antigen in prostate cancer cells.

Functions: nucleus; regulation of DNA-templated transcription; response to testosterone; cellular response to steroid hormone stimulus
Drugs: Using luciferase reporter gene experiments in LNCaP cells and other cell lines, it was shown that (the non-FDA approved drug) dihydrotestosterone (DHT) increases the activity of the AR-CEBPA complex (PMID: 16455820). However, CEBPA acts as dose-dependent inhibitor of androgen receptor transactivation activity.
Cell line: RWPE-1 cells
Purification: coimmunoprecipitation; gst pull down
Reference: PMID 16455820

Subunits (2):
- AR (androgen receptor): Androgen receptor
- CEBPA (CCAAT enhancer binding protein alpha): CCAAT/enhancer-binding protein alpha
